Ligand: CA12
Organism: Homo sapiens
Protein name: Carbonic anhydrase 12

Receptors in cell-cell communication lists:
- SIGLEC6 (Sialic acid-binding Ig-like lectin 6): listed by Cellinker (via LIANA), NicheNet v2